Subunit: MEF2A
Organism: Homo sapiens

Complexes listed under this subunit:
MEF2-NR2F2 complex: NR2F2, MEF2A [CORUM; PMID 26748576]
MEF2A x2 [PDB; PDB:3mu6, PDB:6byy, PDB:3kov, PDB:1egw, PDB:1c7u, PDB:6bz1]